Cisplatin (part 2 of 8)
Rattus norvegicus, Comparative Toxicogenomics Database, MeSH D002945

- er-xian decoction inhibits the reaction [Cisplatin results in increased expression of CASP3 protein] (PMID 36567042)
- Estradiol inhibits the reaction [Cisplatin results in increased expression of CASP3 protein] (PMID 36567042)
- fisetin inhibits the reaction [Cisplatin results in increased cleavage of CASP3 protein] (PMID 25184746)
- formononetin inhibits the reaction [Cisplatin results in increased expression of CASP3 protein modified form] (PMID 28414026)
- HNF1B protein inhibits the reaction [Cisplatin results in increased cleavage of and results in increased activity of CASP3 protein] (PMID 28119452)
- Melatonin inhibits the reaction [Cisplatin results in increased cleavage of CASP3 protein] (PMID 36006825)
- Metformin inhibits the reaction [Cisplatin results in increased cleavage of CASP3 mRNA] (PMID 36800006)
- MIR375 mRNA promotes the reaction [Cisplatin results in increased cleavage of CASP3 protein] (PMID 28119452)
- montelukast inhibits the reaction [Cisplatin results in increased expression of CASP3 protein] (PMID 28902463)
- naringin inhibits the reaction [Cisplatin results in increased expression of CASP3 mRNA] (PMID 26612654)
- Ondansetron inhibits the reaction [Cisplatin results in increased cleavage of CASP3 protein] (PMID 38437957)
- Pravastatin inhibits the reaction [Cisplatin results in increased expression of CASP3 protein] (PMID 20368269)
- Resveratrol inhibits the reaction [Cisplatin results in increased cleavage of CASP3 protein] (PMID 33587916)
- rhoifolin inhibits the reaction [Cisplatin results in increased expression of CASP3 mRNA] (PMID 37915485)
- Roflumilast inhibits the reaction [Cisplatin results in increased activity of CASP3 protein] (PMID 33757793)
- Roflumilast inhibits the reaction [Cisplatin results in increased expression of CASP3 mRNA] (PMID 33757793)
- SB 203580 promotes the reaction [Cisplatin results in increased activity of CASP3 protein] (PMID 19578154)
- Sildenafil Citrate inhibits the reaction [Cisplatin results in increased activity of CASP3 protein] (PMID 19152827)
- Silymarin inhibits the reaction [Cisplatin results in increased expression of CASP3 protein] (PMID 27616468)
- Sodium Acetate inhibits the reaction [Cisplatin results in increased cleavage of CASP3 protein] (PMID 36372261)
- Tadalafil inhibits the reaction [Cisplatin results in increased expression of CASP3 mRNA] (PMID 32621855)
- tangeretin inhibits the reaction [Cisplatin results in increased expression of CASP3 protein] (PMID 27616468)
- theaflavin inhibits the reaction [Cisplatin results in increased activity of CASP3 protein] (PMID 39978533)
- trichostatin A inhibits the reaction [Cisplatin results in increased activity of CASP3 protein] (PMID 29476062)
- Ursolic Acid inhibits the reaction [Cisplatin results in increased expression of CASP3 protein] (PMID 34569348)
- vanillin inhibits the reaction [Cisplatin results in increased activity of CASP3 protein] (PMID 29216766)
- Venlafaxine Hydrochloride inhibits the reaction [Cisplatin results in increased cleavage of CASP3 protein] (PMID 29852128)
- wogonin inhibits the reaction [Cisplatin results in increased expression of and results in increased activity of CASP3 protein] (PMID 31103702)
- zinc protoporphyrin inhibits the reaction [Tadalafil inhibits the reaction [Cisplatin results in increased expression of CASP3 mRNA]] (PMID 32621855)
- Cisplatin results in increased cleavage of and results in increased activity of CASP7 protein (PMID 24973089)
- CTNNA1 gene affects the reaction [Cisplatin results in increased cleavage of and results in increased activity of CASP7 protein] (PMID 24973089)
- tranilast inhibits the reaction [Cisplatin results in increased expression of CASP8 protein] (PMID 34047436)
- fisetin inhibits the reaction [Cisplatin results in increased cleavage of CASP9 protein] (PMID 25184746)
- Melatonin inhibits the reaction [Cisplatin results in increased cleavage of CASP9 protein] (PMID 36006825)
- Ursolic Acid inhibits the reaction [Cisplatin results in increased expression of CASP9 protein] (PMID 34569348)
- 2-benzylidene-4-phenyl-1,3-diselenole inhibits the reaction [Cisplatin results in decreased activity of CAT protein] (PMID 23229315)
- 2-tert-butylhydroquinone inhibits the reaction [Cisplatin results in decreased activity of CAT protein] (PMID 32565124)
- 2-tert-butylhydroquinone inhibits the reaction [Cisplatin results in decreased expression of CAT mRNA] (PMID 32565124)
- acetovanillone inhibits the reaction [Cisplatin results in decreased activity of CAT protein] (PMID 24291008)
- Antioxidants inhibits the reaction [Cisplatin results in decreased activity of CAT protein] (PMID 16158393)
- Ascorbic Acid inhibits the reaction [Cisplatin results in decreased activity of CAT protein] (PMID 21310208)
- caffeic acid inhibits the reaction [Cisplatin results in decreased activity of CAT protein] (PMID 21640567)
- cinnamaldehyde inhibits the reaction [Cisplatin results in decreased activity of CAT protein] (PMID 23959918)
- cinnamic acid inhibits the reaction [Cisplatin results in decreased activity of CAT protein] (PMID 23959918)
- [citrus pectin co-treated with Cisplatin] results in increased expression of and results in increased activity of CAT protein (PMID 38522819)
- [clemizole co-treated with Cisplatin] results in decreased expression of CAT protein (PMID 37102204)
- clemizole inhibits the reaction [Cisplatin results in decreased expression of CAT protein] (PMID 37102204)
- coenzyme Q10 inhibits the reaction [Cisplatin results in decreased activity of CAT protein] (PMID 25382014)
- [epigallocatechin gallate co-treated with coenzyme Q10] inhibits the reaction [Cisplatin results in decreased activity of CAT protein] (PMID 25382014)
- epigallocatechin gallate inhibits the reaction [Cisplatin results in decreased activity of CAT protein] (PMID 25382014)
- ferulic acid inhibits the reaction [Cisplatin results in decreased activity of CAT protein] (PMID 36270770)
- fisetin inhibits the reaction [Cisplatin results in decreased activity of CAT protein] (PMID 25184746)
- Grape Seed Proanthocyanidins inhibits the reaction [Cisplatin results in decreased activity of CAT protein] (PMID 28371137)
- Misoprostol inhibits the reaction [Cisplatin results in decreased expression of CAT protein] (PMID 21458517)
- naringin inhibits the reaction [Cisplatin results in decreased activity of CAT protein] (PMID 26612654)
- naringin inhibits the reaction [Cisplatin results in increased expression of CAT protein] (PMID 26120027)
- N,N'-diphenyl-4-phenylenediamine inhibits the reaction [Cisplatin results in decreased activity of CAT protein] (PMID 21310208)
- Plant Extracts inhibits the reaction [Cisplatin results in decreased expression of CAT protein] (PMID 25640527)
- pycnogenols inhibits the reaction [Cisplatin results in decreased activity of CAT protein] (PMID 20676799)
- Quercetin inhibits the reaction [Cisplatin results in decreased activity of CAT protein] (PMID 25737657)
- Quercetin inhibits the reaction [Cisplatin results in decreased expression of CAT mRNA] (PMID 25737657)
- Resveratrol inhibits the reaction [Cisplatin results in decreased activity of CAT protein] (PMID 33587916)
- rhoifolin inhibits the reaction [Cisplatin results in decreased activity of CAT protein] (PMID 37915485)
- Roflumilast inhibits the reaction [Cisplatin results in decreased activity of CAT protein] (PMID 33757793)
- royal jelly inhibits the reaction [Cisplatin results in decreased activity of CAT protein] (PMID 20369241)
- Rutin inhibits the reaction [Cisplatin results in decreased expression of CAT protein] (PMID 21605616)
- Sodium Acetate inhibits the reaction [Cisplatin results in decreased expression of CAT protein] (PMID 36372261)
- sulforaphane inhibits the reaction [Cisplatin results in decreased expression of CAT protein] (PMID 19913604)
- Tadalafil inhibits the reaction [Cisplatin results in decreased expression of CAT protein] (PMID 32621855)
- theaflavin inhibits the reaction [Cisplatin results in decreased activity of CAT protein] (PMID 39978533)
- thymoquinone inhibits the reaction [Cisplatin results in decreased activity of CAT protein] (PMID 33832332)
- Venlafaxine Hydrochloride inhibits the reaction [Cisplatin results in decreased activity of CAT protein] (PMID 29852128)
- wogonin inhibits the reaction [Cisplatin results in decreased activity of CAT protein] (PMID 31103702)
- zinc protoporphyrin inhibits the reaction [Tadalafil inhibits the reaction [Cisplatin results in decreased expression of CAT protein]] (PMID 32621855)
- Cisplatin results in increased expression of and results in increased secretion of CCL2 protein (PMID 28902463)
- Eicosanoids analog inhibits the reaction [Cisplatin results in increased expression of CCL2 protein] (PMID 23603837)
- montelukast inhibits the reaction [Cisplatin results in increased expression of and results in increased secretion of CCL2 protein] (PMID 28902463)
- Cisplatin promotes the reaction [NFE2L2 protein binds to CDKN1A protein] (PMID 35842499)
- er-xian decoction inhibits the reaction [Cisplatin results in increased expression of CDKN1A protein] (PMID 36567042)
- Estradiol inhibits the reaction [Cisplatin results in increased expression of CDKN1A protein] (PMID 36567042)
- er-xian decoction inhibits the reaction [Cisplatin results in increased expression of CDKN2A protein] (PMID 36567042)
- Estradiol inhibits the reaction [Cisplatin results in increased expression of CDKN2A protein] (PMID 36567042)
- Lovastatin inhibits the reaction [Cisplatin results in increased expression of CDKN3 protein modified form] (PMID 26739623)
- Cisplatin inhibits the reaction [trichostatin A results in decreased expression of CEBPD mRNA] (PMID 23558232)
- Lovastatin inhibits the reaction [Cisplatin results in increased expression of CHEK1 protein modified form] (PMID 26739623)
- Lovastatin inhibits the reaction [Cisplatin results in increased expression of CHEK2 protein modified form] (PMID 26739623)
- HNF1A protein affects the reaction [Cisplatin results in decreased expression of CLTRN mRNA] (PMID 18656965)
- 7-hydroxycoumarin inhibits the reaction [Cisplatin results in decreased expression of CREB1 mRNA] (PMID 33522649)
- diphenyldiselenide inhibits the reaction [Cisplatin results in decreased activity of CS protein] (PMID 32860823)
- ebselen inhibits the reaction [Cisplatin results in decreased activity of CS protein] (PMID 32860823)
- 3-methyladenine inhibits the reaction [Berberine inhibits the reaction [Cisplatin results in increased expression of CST3 protein]] (PMID 39645019)
- Berberine inhibits the reaction [Cisplatin results in increased expression of CST3 protein] (PMID 39645019)
- Linagliptin inhibits the reaction [Cisplatin results in increased expression of CST3 protein] (PMID 39102946)
- vanillin inhibits the reaction [Cisplatin results in increased expression of CST3 protein] (PMID 29216766)
- CTNNA1 gene affects the reaction [Cisplatin results in increased cleavage of PARP1 protein] (PMID 24973089)
- CTNNA1 gene affects the susceptibility to Cisplatin (PMID 24973089)
- CTNNA1 protein affects the susceptibility to Cisplatin (PMID 27989596)
- [CTNNA1 protein affects the susceptibility to Cisplatin] which results in decreased expression of FSCN2 protein (PMID 27989596)
- [CTNNA1 protein affects the susceptibility to Cisplatin] which results in increased cleavage of PARP1 protein (PMID 27989596)
- FSCN2 protein inhibits the reaction [CTNNA1 protein affects the susceptibility to Cisplatin] (PMID 27989596)
- FSCN2 protein inhibits the reaction [[CTNNA1 protein affects the susceptibility to Cisplatin] which results in increased cleavage of PARP1 protein] (PMID 27989596)
- jasplakinolide affects the reaction [CTNNA1 protein affects the susceptibility to Cisplatin] (PMID 27989596)
- latrunculin A affects the reaction [FSCN1 protein inhibits the reaction [CTNNA1 protein affects the susceptibility to Cisplatin]] (PMID 27989596)
- latrunculin A affects the reaction [FSCN2 protein inhibits the reaction [CTNNA1 protein affects the susceptibility to Cisplatin]] (PMID 27989596)
- wogonin inhibits the reaction [Cisplatin results in increased expression of CTNNB1 protein] (PMID 31103702)
- 1,3-dimethylthiourea inhibits the reaction [Cisplatin results in increased activity of CXCL8 protein] (PMID 12684229)
- Eicosanoids analog inhibits the reaction [Cisplatin results in increased expression of CYBB mRNA] (PMID 23603837)
- fisetin inhibits the reaction [Cisplatin results in increased expression of CYBB mRNA] (PMID 25184746)
- SB 203580 promotes the reaction [Cisplatin affects the localization of CYCS protein] (PMID 19578154)
- 7-hydroxycoumarin inhibits the reaction [Cisplatin results in decreased expression of CYGB protein] (PMID 33522649)
- 2-tert-butylhydroquinone inhibits the reaction [Cisplatin results in decreased expression of CYP11A1 mRNA] (PMID 32565124)
- 2-tert-butylhydroquinone inhibits the reaction [Cisplatin results in decreased expression of CYP11A1 protein] (PMID 32565124)
- Cisplatin inhibits the reaction [Tetrachlorodibenzodioxin results in increased activity of CYP1A2 protein] (PMID 18493746)
- CYP2E1 protein results in increased susceptibility to Cisplatin (PMID 20809784)
- turmeric extract affects the reaction [Cisplatin results in decreased activity of CYP2E1 protein] (PMID 24882083)
- isoliquiritigenin inhibits the reaction [Cisplatin results in increased expression of DDIT3 mRNA] (PMID 37561086)
- ursodoxicoltaurine inhibits the reaction [Cisplatin results in increased expression of DDIT3 mRNA] (PMID 33631298)
- ursodoxicoltaurine inhibits the reaction [Cisplatin results in increased expression of DDIT3 protein] (PMID 33631298)
- [Cisplatin co-treated with Azacitidine] results in decreased expression of DNMT1 protein (PMID 19723570)
- DNMT1 protein results in decreased susceptibility to Cisplatin (PMID 18314485)
- Melatonin inhibits the reaction [Cisplatin results in decreased expression of ECHS1 mRNA] (PMID 36006825)
- montelukast inhibits the reaction [Cisplatin results in increased secretion of EDN1 protein] (PMID 28902463)
- EPO protein results in decreased susceptibility to Cisplatin (PMID 20722073)
- Lovastatin promotes the reaction [Cisplatin results in increased expression of ERCC1 mRNA] (PMID 26739623)
- Lovastatin promotes the reaction [Cisplatin results in increased expression of ERCC5 mRNA] (PMID 26739623)
- isoliquiritigenin inhibits the reaction [Cisplatin results in increased expression of ERN1 mRNA] (PMID 37561086)
- Rivaroxaban inhibits the reaction [Cisplatin results in increased expression of F3 protein] (PMID 36122812)
- 1,3-dimethylthiourea inhibits the reaction [Cisplatin results in increased expression of FAS mRNA] (PMID 12684229)
- 1,3-dimethylthiourea inhibits the reaction [Cisplatin results in increased expression of FASLG mRNA] (PMID 12684229)
- vanillin inhibits the reaction [Cisplatin results in increased expression of FASLG protein] (PMID 29216766)
- Curcumin inhibits the reaction [Cisplatin results in increased expression of FIS1 protein] (PMID 28698153)
- Decitabine inhibits the reaction [FOS protein results in decreased susceptibility to Cisplatin] (PMID 18314485)
- 7-hydroxycoumarin inhibits the reaction [Cisplatin results in increased expression of FOXO3 mRNA] (PMID 33522649)
- Linagliptin inhibits the reaction [Cisplatin results in decreased expression of FOXO3 protein] (PMID 39102946)
- theaflavin inhibits the reaction [Cisplatin results in increased acetylation of FOXO3 protein] (PMID 39978533)
- FSCN1 protein affects the susceptibility to Cisplatin (PMID 27989596)
- FSCN2 protein affects the susceptibility to Cisplatin (PMID 27989596)
- 2-tert-butylhydroquinone inhibits the reaction [Cisplatin results in decreased expression of FSHB protein] (PMID 32565124)
- er-xian decoction inhibits the reaction [Cisplatin results in increased expression of FSHB protein] (PMID 36567042)
- Estradiol inhibits the reaction [Cisplatin results in increased expression of FSHB protein] (PMID 36567042)
- Resveratrol inhibits the reaction [Cisplatin results in increased expression of FSHB protein] (PMID 33587916)
- diphenyldiselenide inhibits the reaction [Cisplatin results in increased activity of G6PC1 protein] (PMID 32860823)
- ebselen inhibits the reaction [Cisplatin results in increased activity of G6PC1 protein] (PMID 32860823)
- thymoquinone inhibits the reaction [Cisplatin results in decreased activity of G6PD protein] (PMID 33832332)
- fucoidan analog inhibits the reaction [Cisplatin results in decreased expression of GAST protein] (PMID 23022014)
- 6-chloro-2,3,4,9-tetrahydro-1H-carbazole-1-carboxamide inhibits the reaction [betanin inhibits the reaction [Cisplatin results in decreased expression of GCLM mRNA]] (PMID 33661552)
- betanin inhibits the reaction [Cisplatin results in decreased expression of GCLM mRNA] (PMID 33661552)
- GHRL protein inhibits the reaction [Cisplatin results in increased expression of GPT protein] (PMID 34151639)
- [Arsenic Trioxide co-treated with Curcumin] inhibits the reaction [Cisplatin results in increased expression of GLI1 protein] (PMID 31612257)
- Arsenic Trioxide inhibits the reaction [Cisplatin results in increased expression of GLI1 protein] (PMID 31612257)
- Curcumin inhibits the reaction [Cisplatin results in increased expression of GLI1 protein] (PMID 31612257)
- Arsenic Trioxide inhibits the reaction [Cisplatin results in increased expression of GLI2 protein] (PMID 31612257)
- Curcumin inhibits the reaction [Cisplatin results in increased expression of GLI2 protein] (PMID 31612257)
- Curcumin promotes the reaction [Arsenic Trioxide inhibits the reaction [Cisplatin results in increased expression of GLI2 protein]] (PMID 31612257)
- GOT2 protein results in increased susceptibility to Cisplatin (PMID 16846239)
- 6-chloro-2,3,4,9-tetrahydro-1H-carbazole-1-carboxamide inhibits the reaction [betanin inhibits the reaction [Cisplatin results in increased expression of GPT protein]] (PMID 33661552)
- astragaloside A inhibits the reaction [Cisplatin results in increased expression of GPT protein] (PMID 30842369)
- betanin inhibits the reaction [Cisplatin results in increased expression of GPT protein] (PMID 33661552)
- crocin inhibits the reaction [Cisplatin results in increased activity of GPT protein] (PMID 32259551)
- [epigallocatechin gallate co-treated with coenzyme Q10] inhibits the reaction [Cisplatin results in increased activity of GPT protein] (PMID 33393703)
- Grape Seed Proanthocyanidins inhibits the reaction [Cisplatin results in increased expression of GPT protein] (PMID 28371137)
- Rivaroxaban inhibits the reaction [Cisplatin results in increased activity of GPT protein] (PMID 36122812)
- thymoquinone inhibits the reaction [Cisplatin results in increased activity of GPT protein] (PMID 33832332)
- 2-tert-butylhydroquinone inhibits the reaction [Cisplatin results in decreased expression of GPX1 mRNA] (PMID 32565124)
- Selenium inhibits the reaction [Cisplatin results in decreased expression of GPX1 mRNA] (PMID 16837816)
- [Lithium Chloride co-treated with Cisplatin] results in increased phosphorylation of GSK3B protein (PMID 31220555)
- Lithium Chloride promotes the reaction [Cisplatin results in increased phosphorylation of GSK3B protein] (PMID 39608515)
- 2-tert-butylhydroquinone inhibits the reaction [Cisplatin results in decreased activity of GSR protein] (PMID 32565124)
- caffeic acid inhibits the reaction [Cisplatin results in decreased activity of GSR protein] (PMID 21640567)
- [epigallocatechin gallate co-treated with coenzyme Q10] inhibits the reaction [Cisplatin results in decreased activity of GSR protein] (PMID 33393703)
- fisetin inhibits the reaction [Cisplatin results in decreased activity of GSR protein] (PMID 25184746)
- isoliquiritigenin inhibits the reaction [Cisplatin results in decreased activity of GSR protein] (PMID 37561086)
- Quercetin inhibits the reaction [Cisplatin results in decreased activity of GSR protein] (PMID 25737657)
- Quercetin inhibits the reaction [Cisplatin results in decreased expression of GSR mRNA] (PMID 25737657)
- rhoifolin inhibits the reaction [Cisplatin results in decreased activity of GSR protein] (PMID 37915485)
- Rutin inhibits the reaction [Cisplatin results in decreased expression of GSR protein] (PMID 21605616)
- thymoquinone inhibits the reaction [Cisplatin results in decreased activity of GSR protein] (PMID 33832332)
- GSTP1 protein results in decreased susceptibility to Cisplatin (PMID 11455017)
- Lovastatin inhibits the reaction [Cisplatin results in increased expression of H2AX protein modified form] (PMID 26739623)
- caffeic acid inhibits the reaction [Cisplatin results in decreased activity of H6PD protein] (PMID 21640567)
- 3-methyladenine inhibits the reaction [Berberine inhibits the reaction [Cisplatin results in increased expression of HAVCR1 protein]] (PMID 39645019)
- 7-hydroxycoumarin inhibits the reaction [Cisplatin results in increased expression of HAVCR1 protein] (PMID 33522649)
- Berberine inhibits the reaction [Cisplatin results in increased expression of HAVCR1 protein] (PMID 39645019)
- Cisplatin results in increased expression of and results in increased secretion of HAVCR1 protein (PMID 24973089, 32777238)
- Eicosanoids analog inhibits the reaction [Cisplatin results in increased secretion of HAVCR1 protein] (PMID 23603837)
- formononetin inhibits the reaction [Cisplatin results in increased expression of HAVCR1 mRNA] (PMID 28414026)
- isoliquiritigenin inhibits the reaction [Cisplatin results in increased expression of HAVCR1 protein] (PMID 37561086)
- Pentoxifylline inhibits the reaction [Cisplatin results in increased expression of and results in increased secretion of HAVCR1 protein] (PMID 32777238)
- theaflavin inhibits the reaction [Cisplatin results in increased expression of HAVCR1 protein] (PMID 39978533)
- saponin Rb1, Panax notoginsenoside promotes the reaction [Cisplatin results in increased expression of HIF1A protein] (PMID 25598344)
- thymoquinone inhibits the reaction [Cisplatin results in increased activity of HK1 protein] (PMID 33832332)
- 3-methyladenine inhibits the reaction [Berberine inhibits the reaction [Cisplatin results in increased expression of HMGB1 mRNA]] (PMID 39645019)
- Berberine inhibits the reaction [Cisplatin results in increased expression of HMGB1 mRNA] (PMID 39645019)
- 1,3-dimethylthiourea promotes the reaction [Cisplatin results in increased expression of HMOX1 protein] (PMID 18992762)
- acetovanillone inhibits the reaction [Cisplatin results in increased expression of HMOX1 mRNA] (PMID 24291008)
- montelukast inhibits the reaction [Cisplatin results in increased expression of HMOX1 protein] (PMID 28902463)
- Roflumilast promotes the reaction [Cisplatin results in increased activity of HMOX1 protein] (PMID 33757793)
- Roflumilast promotes the reaction [Cisplatin results in increased expression of HMOX1 mRNA] (PMID 33757793)
- salvianolic acid B inhibits the reaction [Cisplatin results in decreased expression of HMOX1 mRNA] (PMID 33952797)
- Selenium inhibits the reaction [Cisplatin results in increased expression of HMOX1 protein] (PMID 16837816)
- Tadalafil promotes the reaction [Cisplatin results in increased expression of HMOX1 mRNA] (PMID 32621855)
- Tadalafil promotes the reaction [Cisplatin results in increased expression of HMOX1 protein] (PMID 32621855)
- theaflavin inhibits the reaction [Cisplatin results in decreased expression of HMOX1 protein] (PMID 39978533)
- zinc protoporphyrin inhibits the reaction [Tadalafil promotes the reaction [Cisplatin results in increased expression of HMOX1 protein]] (PMID 32621855)
- [Cisplatin results in decreased expression of HNF1A mRNA] which results in decreased expression of SLC5A1 mRNA (PMID 18656965)
- [Cisplatin results in decreased expression of HNF1A mRNA] which results in decreased expression of SLC5A2 mRNA (PMID 18656965)
- HNF1B protein inhibits the reaction [Cisplatin results in increased cleavage of PARP1 protein] (PMID 28119452)
- MIR375 mRNA promotes the reaction [Cisplatin results in decreased expression of HNF1B protein] (PMID 28119452)
- 2-tert-butylhydroquinone inhibits the reaction [Cisplatin results in decreased expression of HSD17B3 mRNA] (PMID 32565124)
- rhoifolin inhibits the reaction [Cisplatin results in decreased expression of HSD17B3 mRNA] (PMID 37915485)
- Rivaroxaban inhibits the reaction [Cisplatin results in decreased expression of HSD17B3 mRNA] (PMID 36122812)
- 2-tert-butylhydroquinone inhibits the reaction [Cisplatin results in decreased expression of HSD3B1 mRNA] (PMID 32565124)
- rhoifolin inhibits the reaction [Cisplatin results in decreased expression of HSD3B1 mRNA] (PMID 37915485)
- Rivaroxaban inhibits the reaction [Cisplatin results in decreased expression of HSD3B7 mRNA] (PMID 36122812)
- [Bleomycin co-treated with Cisplatin co-treated with Etoposide] results in increased expression of HSP90AA1 protein (PMID 24478030)
- [Bleomycin co-treated with Cisplatin co-treated with Etoposide] results in increased expression of HSP90B1 protein (PMID 24478030)
- [isoliquiritigenin co-treated with Cisplatin] results in increased expression of HSP90B1 protein (PMID 37561086)
- sodium arsenite inhibits the reaction [Cisplatin results in decreased expression of HSPA1A protein] (PMID 12690470)
- uranyl acetate inhibits the reaction [Cisplatin results in decreased expression of HSPA1A protein] (PMID 12690470)
- [Cisplatin co-treated with isoliquiritigenin] results in increased expression of HSPA5 mRNA (PMID 37561086)
- Eicosanoids analog inhibits the reaction [Cisplatin results in increased expression of HSPA5 mRNA] (PMID 23603837)
- Eicosanoids analog inhibits the reaction [Cisplatin results in increased expression of HSPA5 protein] (PMID 23603837)
- HSPB1 protein results in decreased susceptibility to Cisplatin (PMID 8917706)
- 1,3-dimethylthiourea promotes the reaction [Cisplatin results in increased expression of HSPD1 protein] (PMID 18992762)
- picolinic acid inhibits the reaction [Cisplatin results in increased expression of HSPD1 protein] (PMID 20817559)
- 2-((aminocarbonyl)amino)-5-(4-fluorophenyl)-3-thiophenecarboxamide inhibits the reaction [Cisplatin results in increased phosphorylation of IKBKB protein] (PMID 28119452)
- 7-hydroxycoumarin inhibits the reaction [Cisplatin results in increased expression of IKBKB protein] (PMID 33522649)
- 2-tert-butylhydroquinone inhibits the reaction [Cisplatin results in decreased expression of IL10 mRNA] (PMID 32565124)
- Silymarin inhibits the reaction [Cisplatin results in decreased expression of IL10 protein] (PMID 27616468)
- tangeretin inhibits the reaction [Cisplatin results in decreased expression of IL10 protein] (PMID 27616468)
- vanillin inhibits the reaction [Cisplatin results in increased expression of IL18 protein] (PMID 29216766)
- 7-hydroxycoumarin inhibits the reaction [Cisplatin results in increased expression of IL1B protein] (PMID 33522649)
- astragaloside A inhibits the reaction [Cisplatin results in increased expression of IL1B protein] (PMID 30842369)
- bisphenol A diglycidyl ether inhibits the reaction [sinapinic acid inhibits the reaction [Cisplatin results in increased expression of IL1B protein]] (PMID 32742113)
- Eicosanoids analog inhibits the reaction [Cisplatin results in increased expression of IL1B mRNA] (PMID 23603837)
- ferulic acid inhibits the reaction [Cisplatin results in increased expression of IL1B mRNA] (PMID 36270770)
- Grape Seed Proanthocyanidins inhibits the reaction [Cisplatin results in increased expression of IL1B protein] (PMID 28371137)
- Omeprazole inhibits the reaction [Cisplatin results in increased expression of IL1B protein] (PMID 32418911)
- Ondansetron inhibits the reaction [Cisplatin results in increased expression of IL1B protein] (PMID 38437957)
- Resveratrol inhibits the reaction [Cisplatin results in increased expression of IL1B protein] (PMID 33587916)
- rhoifolin inhibits the reaction [Cisplatin results in increased expression of IL1B protein] (PMID 37915485)
- Rivaroxaban inhibits the reaction [Cisplatin results in increased expression of IL1B protein] (PMID 36122812)
- Roflumilast inhibits the reaction [Cisplatin results in increased expression of IL1B protein] (PMID 33757793)
- sinapinic acid inhibits the reaction [Cisplatin results in increased expression of IL1B protein] (PMID 32742113)
- Ursolic Acid inhibits the reaction [Cisplatin results in increased expression of IL1B protein] (PMID 34569348)
- wogonin inhibits the reaction [Cisplatin results in increased expression of IL1B protein] (PMID 31103702)
- 3-methyladenine inhibits the reaction [Berberine inhibits the reaction [Cisplatin results in increased expression of IL6 protein]] (PMID 39645019)
- Berberine inhibits the reaction [Cisplatin results in increased expression of IL6 protein] (PMID 39645019)
- Eicosanoids analog inhibits the reaction [Cisplatin results in increased expression of IL6 mRNA] (PMID 23603837)
- Grape Seed Proanthocyanidins inhibits the reaction [Cisplatin results in increased expression of IL6 protein] (PMID 28371137)
- IL6 protein affects the susceptibility to Cisplatin (PMID 18270703)
- Omeprazole inhibits the reaction [Cisplatin results in increased expression of IL6 protein] (PMID 32418911)
- Plant Extracts inhibits the reaction [Cisplatin results in increased expression of IL6 mRNA] (PMID 25640527)
- Resveratrol inhibits the reaction [Cisplatin results in increased expression of IL6 protein] (PMID 33587916)
- rhoifolin inhibits the reaction [Cisplatin results in increased expression of IL6 protein] (PMID 37915485)
- theaflavin inhibits the reaction [Cisplatin results in increased expression of IL6 protein] (PMID 39978533)
- Ursolic Acid inhibits the reaction [Cisplatin results in increased expression of IL6 protein] (PMID 34569348)
